Protein: RNF41 (ring finger protein 41)
Species: Homo sapiens
Database: PhosphoSitePlus regulatory sites
Protein type: EC 6.3.2.-; EC 6.3.2.19; Ligase; UBIQUITIN LIGASE; Ubiquitin conjugating system; Ubiquitin ligase
UniProt: Q9H4P4

Modified sites with a known effect (1):
- S254 phosphorylation: IENAHERsWPQGLAT | domain USP8_interact | process: cytoskeletal reorganization | note: required for epithelial cells to establish cell polarity, laminin-111 deposition on the basal surface of epithelial cells | PMID 24259665
